COVID-19 Molecular Pathophysiology: Acetylation of Repurposing Drugs
COVID-19 Molecular Pathophysiology: Acetylation of Repurposing Drugs. Jong Hoon Lee, et al. Int J Mol Sci. 2022 Nov;23(21):13260. PMC9656873, F1

The roles of cyclin-dependent kinase and cGAS–STING signaling. Cyclin-dependent kinase 1 (CDK1), CDK2, and CDK6 inhibit SAMHD1 antiviral function via phosphorylation and inactivation. HBV recruits cyclin E2 to bind CDK2 and further phosphorylates SAMHD1 to abrogate its restriction of HBV replication. SARS-CoV-1 suppresses the activity of cyclin d-CDK4 and cyclin A/E–CDK2 complexes, and SARS-CoV-2 enhances the phosphorylation of CDK2 to inhibit cellular mitosis. Pattern recognition receptors are essential in sensing pathogen-associated molecular patterns (PAMPs) and DAMPs. For example, Toll-like receptors (TLRs) recognize a variety of PAMPs and DAMPs that initiate the inflammatory process via NF-κB (nuclear factor-kappa B cells) and the synthesis and release of cytokines and IFNs. Inflammasomes are a separate class of intracellularly expressed pattern recognition receptors (PRRs) that recognize nucleic acids and mediate proinflammatory responses. Cell surface–expressed ACE2 and TLR4 increase the NLRP3 inflammasome downstream mediator caspase-1, and exposure to spike proteins upregulates the protein expression involved in the positive stimulation of TLR4 signaling and the inflammasome pathway. The induction of neuroinflammation in microglia is mediated through the activation of NF-κB and p38 MAPK (mitogen-activated protein kinase), possibly due to TLR4 activation. TLR4 has been found to play a critical role as a mediator of the neurotoxicity induced by α-synuclein oligomers. Misfolded α-synuclein (α-Syn) induces inflammatory responses, and extracellular α-Syn can activate proinflammatory TLR4 pathways in astrocytes, but α-Syn uptake is independent of TLR4. The interaction between TLR4 and the SARS-CoV-2 spike protein can trigger an intracellular TLR4 signaling cascade. NF-kB’s transcriptional activation of specific genes induces the release of proinflammatory cytokines, which can cause neuronal damage and the pathological modification of α-Syn. Serum neurofilament light chain (NFL) is a biomarker of neuronal injury. NFL was higher in COVID-19 patients than in the control groups. Higher NFL levels were associated with neuronal injury. This is common in critically ill patients. The hyperinflammatory state of COVID-19 has high levels of proinflammatory cytokines, and this might have triggered central nervous system neuroinflammation through the activation of astrocytes and microglia, which could have facilitated prion-like pathology. In addition, similar to other prion proteins, the spike protein also contains several prionogenic domains. Thus, direct toxic action of the spike protein, triggering a neurodegenerative condition mimicking a prion disease-like pathology, is also possible. The biological implications of nuclear cGAS and its interaction with chromatin, including various mechanisms for nuclear cGAS inhibition, the release of chromatin-bound cGAS, the regulation of different cGAS pools in the cell, and chromatin structure/chromatin protein effects on cGAS activation, could lead to cGAS-induced autoimmunity. Cytosolic DNA recognition leads to active cGAS by clustering and forming large liquid—liquid phase-separated cGAS–DNA condensates, excluding the ER-directed exonuclease three-prime repair exonuclease 1 (TREX1). Nuclear cGAS is sequestered at chromatin in an inactive state. Active cGAS produces cyclic GMP-AMP (cGAMP), which binds to STING. STING relocalizes to the perinuclear Golgi and forms a clustered platform where the tank-binding kinase 1 (TBK1) kinase phosphorylates the transcription factor IRF3 (interferon regulatory factor 3). Phosphorylated IRF3 enters the nucleus and, along with NF-κB, triggers the expression of type I interferon and proinflammatory cytokine genes (reproduced from []) (HBV, hepatitis B virus; P, phosphate; the green arrows indicate enhancement and the dashed arrow indicates the effect is uncertain; CDK, cyclin-dependent kinase; SAMHD1, sterile alpha motif histidine-aspartic acid domain-containing protein 1).

Candidate Homo sapiens genes, from OCR of the figure and alias matching: ACE2, NLRP3, CDK2, SAMHD1, IRF3
